TIWARI_4X2_BOTH-PLATFORM_DN
Arabidopsis thaliana, PlantGSEA

Down-4x2-List of genes that are upregulated or downregulated in both the platforms. (Table S3 PubmedID:20406451)

Collection: Literature

Genes (325):
AT1G06640 AT1G56540 TCH4 AT2G39850 AT2G40955 ERF13 AT3G16220 PCS1 MCM2 FAS1 NUC-L2 AT4G28310 ENODL14 AT5G35960 AT4G34760 PKS2 AT2G23120 AGP12 P4H5 SNL2 AT3G12170 AT4G30020 TT2 AT5G40150 AT5G18840
AT3G07950 PP2-A12 AT2G04039 IAA19 AT3G56290 AT5G21070 AT3G11120 AT2G04790 CRL1 THI2.1 THE1 AT2G37050 AT1G75960 GSH2 AT1G54740 AT1G04645 FLA12 RR22 YUC6 HSFA2 CYP96A12 AT3G09380 AT1G50630 AT5G55570 HTA11
CYP86A4 KT2 AT2G34210 PS2 GSTU24 AT5G02220 ATIM AT4G15096 AT4G16850 AT1G10380 NF-YB8 TPS02 AT1G02070 AT2G33850 AT4G18250 ACT11 AT2G01400 AT2G39650 GA3OX1 AT1G48010 DWF4 NIP7;1 AT5G60350 AT5G58660 ABCC8
AT5G28750 ELIP1 AT2G41650 AT3G05460 AT4G14615 AT4G09420 AT5G38130 AT4G27890 AT2G21420 AT4G13580 ALD1 AT1G67330 CYP81D5 AT3G59845 SULTR3;4 XTH32 LSU2 PHI-1 AT4G26830 AT4G18280 NRPE7 AT1G13650 AT5G45280 AT5G16030 GAD3
GAD4 AT1G50040 AT3G43430 AT5G64870 AT3G48490 ORC1A XTH11 PAP27 ACS2 TOM7-2 AP4.3A MYB77 GH3.3 AT1G61667 AT1G11590 AT5G44820 AT1G19830 RDR2 MORF4 AT3G62460 IAA6 AT5G52810 AT5G42910 LEA3 AT5G41950
ACS11 MT2A AT4G14385 ARPN CYCA3;2 LP1 AT5G56920 AT3G18880 MPK10 AT3G24510 AT4G24380 AT1G04380 AT5G09370 AT2G05920 AT1G77640 BARD1 AT4G11900 EPF2 ATCES1 CXE18 AT5G54970 PBP1 TET8 AT4G04190 AT3G57680
AT1G12320 TRM13 GALS1 BT2 AT1G29450 AT3G57160 MYBR1 AT2G47440 PPT2 AT2G37540 AT1G70950 AT4G25830 TRM10 AT4G14060 FAD8 AT1G14580 MAF1 AT1G62660 VRN2 CHAT AT1G75590 SPL9 RECQI1 MAF3 AT3G28980
MCM4 AT2G39690 AT4G27654 AT3G20280 AT4G24130 AT5G03390 AT1G62480 AT4G30750 PP2-A5 AT2G30810 AT2G34190 AT1G30690 scpl42 AT5G33300 AT1G52470 ERF104 AT2G07727 OEP16-1 ORC2 DIN10 AT4G15680 QRT1 AXR3 AT5G40155 CYP96A2
AT5G12930 AT2G40760 AT5G45670 bZIP58 AT5G37540 AT1G23410 AT4G35725 AGP17 MYB70 RPM1 AT5G52070 AOP1 COR15B AT4G32230 AT2G28780 AT1G18060 AT5G66530 LTP6 AHP5 PSK3 ACS6 XTH30 BDG1 HDG3 AT5G59690
SK16 AT4G35985 PORA AT3G42660 BGLU18 AT2G43535 AT1G14770 ASPGB1 AT1G06690 TT7 AT1G72250 AT1G72240 COR15A AT5G51490 AT1G54050 LAP6 ORC6 MLP168 CUL2 EXL5 RALFL31 AT2G41640 AT5G42250 P1R3 AT5G04610
AT2G32140 AT5G19700 AT2G03350 AT2G03280 AT2G43530 AT4G27980 CYP81H1 IAA31 AT4G32240 RLM3 SBT1.3 AT1G11850 AHA10 AT1G09200 ARGAH2 BGAL10 CYP90D1 GLC FLS5 AGL28 CcdA APL4 AT1G66180 MAKR6 COAB
AT5G46950 CYP81F4 GH9C3 AT3G49270 AGP1 GSTU25 AT4G29700 AT1G12330 AP3 PIN4 HTH AIR12 AT2G02400 AT2G01300 AT3G19680 RUP1 DFL2 AGL42 RL6 PA2 MIRO3 AT1G67870 SVL3 AT4G12010 GGT2
EDE1 AT2G39640 AGL87 SAH7 ATAUX2-11 AT1G10110 AT4G24340 AT5G48570 ERF71 AT4G24350 AT5G52680 GUS3 SCAMP4 AT4G27280 BG1 AT2G19880 AT3G06070 RAC2 AT1G16080 PR5K AT5G05030 AT4G20480 LTI78 AT3G12955 AT3G62790
